MNXR159899: Short O-antigen group O:30 ligase

Reaction: Extracellular lipopolysaccharide group O:30 with a short O antigen polysaccharide (MNXM1092109) + undecaprenyl diphosphate (MNXM1364680) = Periplasmic O antigen group O:30 polysaccharide with a short chain length (15 repeat units) (MNXM1092317) + Core oligosaccharide lipid A (MNXM47647)
Not balanced or not checked.
Compounds:
- Extracellular lipopolysaccharide group O:30 with a short O antigen polysaccharide (MNXM1092109; biggM:LPS30_ST)
- undecaprenyl diphosphate (MNXM1364680; chebi:53042), C55H92O7P2, charge 0, SMILES CC(C)=CCCC(C)=CCCC(C)=CCCC(C)=CCCC(C)=CCCC(C)=CCCC(C)=CCCC(C)=CCCC(C)=CCCC(C)=CCCC(C)=CCOP(=O)(O)OP(=O)(O)O
- Periplasmic O antigen group O:30 polysaccharide with a short chain length (15 repeat units) (MNXM1092317; biggM:OA30_ST)
- Core oligosaccharide lipid A (MNXM47647; biggM:colipa), C176H307N2O100P4, charge -7, SMILES CCCCCCCCCCCCCC(=O)OC(CCCCCCCCCCC)CC(=O)OC1C(NC(=O)CC(CCCCCCCCCCC)OC(=O)CCCCCCCCCCC)C(OCC2OC(OP(=O)([O-])O)C(NC(=O)CC(O)CCCCCCCCCCC)C(OC(=O)CC(O)CCCCCCCCCCC)C2O)OC(COC2(C(=O)[O-])CC(OC3(C(=O)[O-])CC(OC4(C(=O)[O-])CC(O)C(O)C(C(O)CO)O4)C(OC4OC(C)C(O)C(O)C4O)C(C(O)CO)O3)C(OC3OC(C(O)CO)C(OP(=O)([O-])O)C(OC4OC(C(O)COC5OC(C(O)CO)C(O)C(O)C5O)C(OP(=O)([O-])O)C(OC5OC(COC6OC(CO)C(O)C(O)C6O)C(O)C(OC6OC(CO)C(O)C(O)C6OC6OC(COC7OC(C(O)CO)C(O)C(O)C7O)C(O)C(O)C6O)C5O)C4O)C3O)C(C(O)CO)O2)C1OP(=O)([O-])O

The same reaction in each source database:
- BiGG OA30LST (Short O-antigen group O:30 ligase): H+ + Undecaprenyl diphosphate + Extracellular lipopolysaccharide group O:30 with a short O antigen polysaccharide = Core oligosaccharide lipid A + Periplasmic O antigen group O:30 polysaccharide with a short chain length (15 repeat units)
